# uncharacterized protein
KEGG ortholog K09976

## Functional classification
* KEGG Orthology (KO) > Not Included in Pathway or Brite > Poorly characterized > Function unknown

## Genes in model organisms
* Bacillus subtilis subsp. subtilis 168: yneF

## Cross-references
* COG: COG3763
